effector protein SdbA
KEGG ortholog K15487
Symbol: sdbA

Pathways:
- Legionellosis (map05134)
